Organism: Albidiferax ferrireducens (strain ATCC BAA-621 / DSM 15236 / T118) (Rhodoferax ferrireducens)

Member: Thymidylate synthase, gene thyA (Rfer_2986), UniProt Q21U56, EC 2.1.1.45
  dUMP + (6R)-5,10-methylene-5,6,7,8-tetrahydrofolate = 7,8-dihydrofolate + dTMP [RHEA:12104]
  Location: Cytoplasm
  Evidence for the pathway: by sequence model

Pathway: dTTP biosynthesis (pyrimidine metabolism) in Albidiferax ferrireducens (strain ATCC BAA-621 / DSM 15236 / T118) (Rhodoferax ferrireducens).
